FANCA: pathway-derived functional interactions
Reactome functional interaction network. Organism: Homo sapiens.

- FANCA acts on [activation, same complex, shared input] FANCD2, FANCI.
- FANCA acts on [catalysis, same complex, shared input] RPS27A, UBA52, UBB, UBC.
- FANCA inhibits (-) and is acted on by [activation, inhibition] ILF3, PRKRA.
- FANCA is acted on by [activation, same complex, shared input] ATR, ATRIP, CENPS, EIF2AK2, FAAP24, FANCM, RPA1, RPA2.
- FANCA is acted on by [activation] BARD1, BRCA1, CHEK1, HUS1, RAD1, RAD17, RAD9A, RFC2, RFC3, RFC4, RFC5, TOPBP1.
- FANCA is acted on by [expression control] BATF, BCL3, BCLAF1, CHD2, E2F1, YY1.
- FANCA is functionally linked, without direction, to [catalysis, inhibition] USP1, WDR48.
- FANCA is functionally linked, without direction, to [same complex, shared input] BLM, CENPX, DCLRE1A, EME1, ERCC1, ERCC4, FAAP100, FAAP20, FAN1, FANCB, FANCC, FANCE, FANCF, FANCG, FANCL, MUS81, POLN, RMI1, RPA3, SLX1A, SLX4, TOP3A, UBE2T.
- FANCA is functionally linked, without direction, to [same complex] HES1, HSPA1B, HSPA8.
- FANCA is functionally linked, without direction, to [same reaction] ADAR, DNAJC3, DUS2, NCK1, NPM1, SPHK1, STAT1, STAT3, TARBP2.